Organism: Shewanella loihica (strain ATCC BAA-1088 / PV-4)

Member: Anhydro-N-acetylmuramic acid kinase, gene anmK (Shew_1020), UniProt A3QBP3, EC 2.7.1.170
  1,6-anhydro-N-acetyl-beta-muramate + ATP + H2O = N-acetyl-D-muramate 6-phosphate + ADP + H(+) [RHEA:24952]
  Function: Catalyzes the specific phosphorylation of 1,6-anhydro-N-acetylmuramic acid (anhMurNAc) with the simultaneous cleavage of the 1,6-anhydro ring, generating MurNAc-6-P. Is required for the utilization of anhMurNAc either imported from the medium or derived from its own cell wall murein, and thus plays a role in cell wall recycling.
  Evidence for the pathway: by sequence model

Pathway: 1,6-anhydro-N-acetylmuramate degradation (amino-sugar metabolism) in Shewanella loihica (strain ATCC BAA-1088 / PV-4).
